Dihydroxyquingdainone Induces Apoptosis in Leukaemia and Lymphoma Cells via the Mitochondrial Pathway in a Bcl-2- and Caspase-3-Dependent Manner and Overcomes Resistance to Cytostatic Drugs In Vitro
Dihydroxyquingdainone Induces Apoptosis in Leukaemia and Lymphoma Cells via the Mitochondrial Pathway in a Bcl-2- and Caspase-3-Dependent Manner and Overcomes Resistance to Cytostatic Drugs In Vitro. Jennifer Baas, et al. Molecules. 2022 Aug;27(15):5038. PMC9370279, SF1

Overview of all reactions of the quingdainone synthesis. The double bond (3-2’’) is portrayed with the correct Z-configuration. Precursors are also depicted with Z-configuration; however, E-configuration can be present as well.
